MNXR150408: 2-(all-trans-polyprenyl)phenol,NADPH:oxygen oxidoreductase (6-hydroxylating)

Reaction: H(+) (MNXM1) + O2 (MNXM735438) + 2-Polyprenylphenol (MNXM738037) + NADPH (MNXM738702) = NADP(+) (MNXM5) + 2-Polyprenyl-6-hydroxyphenol (MNXM739369) + H2O (WATER)
Mass and charge balanced.
EC numbers: 1.14.13.240 (2-polyprenylphenol 6-hydroxylase)

The same reaction in each source database:
- KEGG R08768 (2-(all-trans-polyprenyl)phenol,NADPH:oxygen oxidoreductase (6-hydroxylating)): 2-Polyprenylphenol + NADPH + H+ + Oxygen <=> 2-Polyprenyl-6-hydroxyphenol + NADP+ + H2O
